Causal activity model. Organism: Saccharomyces cerevisiae S288C.

1. polyamine transmembrane transporter activity, enabled by HOL1 [mutant phenotype: PMID 34375581]
   occurs in: cell periphery [PMID 26928762]
   part of: polyamine transmembrane transport [PMID 34375581]

Gene products: HOL1

Model: high-affinity polyamine transporter Hol1p